Reaction: H(+) [side 1] + ADP [side 1] + arsenic triglutathione [side 2] + phosphate [side 1] = ATP [side 1] + arsenic triglutathione [side 1] + H2O [side 1]
Mass and charge balanced. Transport between compartments.
Compounds:
- H(+) (MNXM1; mnx:PROTON), H, charge 1, SMILES [H+]
- ADP (MNXM40333; chebi:456216), C10H12N5O10P2, charge -3, SMILES NC1=NC=NC2=C1N=CN2[C@@H]1O[C@H](COP(=O)([O-])OP(=O)([O-])[O-])[C@@H](O)[C@H]1O
- arsenic triglutathione (MNXM819597; chebi:183640), C30H45AsN9O18S3, charge -3, SMILES [NH3+][C@@H](CCC(=O)N[C@@H](CS[As](SC[C@H](NC(=O)CC[C@H]([NH3+])C(=O)[O-])C(=O)NCC(=O)[O-])SC[C@H](NC(=O)CC[C@H]([NH3+])C(=O)[O-])C(=O)NCC(=O)[O-])C(=O)NCC(=O)[O-])C(=O)[O-]
- phosphate (MNXM9; chebi:43474), HO4P, charge -2, SMILES [H]OP(=O)([O-])[O-]
- ATP (MNXM3; chebi:30616), C10H12N5O13P3, charge -4, SMILES NC1=NC=NC2=C1N=CN2[C@@H]1O[C@H](COP(=O)([O-])OP(=O)([O-])OP(=O)([O-])[O-])[C@@H](O)[C@H]1O
- H2O (WATER; mnx:WATER), H2O, charge 0, SMILES [H]O[H]

The same reaction in each source database:
- MetaCyc: ATP [inside] + arsenic triglutathione [inside] + H2O [inside] => ADP [inside] + arsenic triglutathione [outside] + phosphate [inside] + H+ [inside]

Names: ABC-type glutathione-S-conjugate transporter
EC numbers: 7.6.2.3 (ABC-type glutathione-S-conjugate transporter)
Source identifiers: MetaCyc RXN-22320
MetaNetX MNXR193816
